Organism: not recorded

Reactions catalysed
Androstanedione + NADH + Hydrogen Ion => Androsterone + NAD
Etiocholanedione  + NADH + Hydrogen Ion => Etiocholanolone + NAD

Enzyme or complex: Aldo-keto reductase family 1 member C4 (Uncharacterized protein, CELE_Y39G8B.1, UniProt Q9NAI5)